# compound 11 [PMID: 12812482]
Type: synthetic organic

Targets:
- B1 receptor [BDKRB1] (antagonist; pKi 10.5; human; PMID 12812482)
- B1 receptor [Bdkrb1] (antagonist; pKi 7.2; rat; PMID 12812482)